Tyrosine metabolism in Papiliotrema laurentii
Subsystem of papla-GEM, a genome-scale metabolic model of Papiliotrema laurentii. It holds 33 reactions and 15 genes.

1. mitochondrial alcohol dehydrogenase (r_0165), EC 1.1.1.1
   acetaldehyde + H+ + NADH => ethanol + NAD  (mitochondrion)
   Genes: PAPLA_02635

2. aldehyde dehydrogenase (2-methylbutanol, NAD) (r_0166), EC 1.1.1.-, 1.1.1.1, 1.1.1.284
   2-methylbutanal + H+ + NADH => 2-methylbutanol + NAD  (cytoplasm)
   Genes: PAPLA_02635 or PAPLA_04110

3. aldehyde dehydrogenase (2-methylbutanol, NAD) (r_0167), EC 1.1.1.1
   2-methylbutanal + H+ + NADH => 2-methylbutanol + NAD  (mitochondrion)
   Genes: PAPLA_02635

4. aldehyde dehydrogenase (2-phenylethanol, NAD) (r_0169), EC 1.1.1.-, 1.1.1.1, 1.1.1.284
   H+ + NADH + phenylacetaldehyde => 2-phenylethanol + NAD  (cytoplasm)
   Genes: PAPLA_02635 or PAPLA_04110

5. aldehyde dehydrogenase (2-phenylethanol, NAD) (r_0170), EC 1.1.1.1
   H+ + NADH + phenylacetaldehyde => 2-phenylethanol + NAD  (mitochondrion)
   Genes: PAPLA_02635

6. aldehyde dehydrogenase (3-aminopropanal, NAD) (r_0172), EC 1.2.1.3
   3-aminopropanal + H2O + NAD => beta-alanine + 2 H+ + NADH  (cytoplasm)
   Genes: PAPLA_01760 or PAPLA_02435 or PAPLA_03515 or PAPLA_04152 or PAPLA_04722 or PAPLA_05667

7. aldehyde dehydrogenase (isoamyl alcohol, NAD) (r_0179), EC 1.1.1.-, 1.1.1.1, 1.1.1.284
   3-methylbutanal + H+ + NADH => isoamylol + NAD  (cytoplasm)
   Genes: PAPLA_02635 or PAPLA_04110

8. aldehyde dehydrogenase (isoamyl alcohol, NAD) (r_0180), EC 1.1.1.1
   3-methylbutanal + H+ + NADH => isoamylol + NAD  (mitochondrion)
   Genes: PAPLA_02635

9. aldehyde dehydrogenase (isobutyl alcohol, NAD) (r_0182), EC 1.1.1.-, 1.1.1.1, 1.1.1.284
   H+ + isobutyraldehyde + NADH => isobutanol + NAD  (cytoplasm)
   Genes: PAPLA_02635 or PAPLA_04110

10. aldehyde dehydrogenase (isobutyl alcohol, NAD) (r_0183), EC 1.1.1.1
   H+ + isobutyraldehyde + NADH => isobutanol + NAD  (mitochondrion)
   Genes: PAPLA_02635

11. aldehyde dehydrogenase (phenylacetaldehyde, NAD) (r_0185), EC 1.2.1.3
   H2O + NAD + phenylacetaldehyde => 2 H+ + NADH + phenylacetic acid  (cytoplasm)
   Genes: PAPLA_01760 or PAPLA_02435 or PAPLA_03515 or PAPLA_04152 or PAPLA_04722 or PAPLA_05667

12. aldehyde dehydrogenase (tryptophol, NAD) (r_0186), EC 1.1.1.-, 1.1.1.1, 1.1.1.284
   H+ + indol-3-ylacetaldehyde + NADH => NAD + tryptophol  (cytoplasm)
   Genes: PAPLA_02635 or PAPLA_04110

13. aldehyde dehydrogenase (tryptophol, NAD) (r_0187), EC 1.1.1.1
   H+ + indol-3-ylacetaldehyde + NADH => NAD + tryptophol  (mitochondrion)
   Genes: PAPLA_02635

14. formaldehyde dehydrogenase (r_0443), EC 1.1.1.-, 1.1.1.1, 1.1.1.284
   formaldehyde + glutathione + NAD => H+ + NADH + S-formylglutathione  (cytoplasm)
   Genes: PAPLA_04110

15. succinate-semialdehyde dehydrogenase (NADP) (r_1023), EC 1.2.1.16
   H2O + NADP(+) + succinic semialdehyde => 2 H+ + NADPH + succinate  (cytoplasm)
   Genes: PAPLA_00036 or PAPLA_01760 or PAPLA_02435 or PAPLA_04152 or PAPLA_04722 or PAPLA_05667

16. 2-aminoadipate transaminase (r_0018), EC 2.6.1.39, 2.6.1.57, 2.6.1.7
   2-oxoadipic acid + L-glutamate <=> 2-oxoglutarate + L-2-aminoadipate  (cytoplasm)
   Genes: PAPLA_04670

17. aspartate transaminase (r_0216), EC 2.6.1.1
   2-oxoglutarate + L-aspartate <=> L-glutamate + oxaloacetate  (cytoplasm)
   Genes: PAPLA_05474 or PAPLA_05606

18. histidinol-phosphate transaminase (r_0538), EC 2.6.1.9
   3-(imidazol-4-yl)-2-oxopropyl dihydrogen phosphate + L-glutamate => 2-oxoglutarate + L-histidinol phosphate  (cytoplasm)
   Genes: PAPLA_03759

19. L-erythro-4-hydroxyglutamate:2-oxoglutarate aminotransferase (r_0681), EC 2.6.1.1
   2-oxoglutarate + erythro-4-hydroxy-L-glutamic acid => 4-hydroxy-2-oxoglutarate + L-glutamate  (cytoplasm)
   Genes: PAPLA_05474 or PAPLA_05606

20. phenylalanine transaminase (r_0851), EC 2.6.1.39, 2.6.1.57
   2-oxoglutarate + L-phenylalanine <=> keto-phenylpyruvate + L-glutamate  (cytoplasm)
   Genes: PAPLA_03757

21. phenylalanine transaminase (r_2117), EC 2.6.1.57, 2.6.1.7
   L-phenylalanine + pyruvate <=> keto-phenylpyruvate + L-alanine  (cytoplasm)
   Genes: PAPLA_03757

22. tryptophan transaminase (r_2118), EC 2.6.1.57, 2.6.1.7
   keto-phenylpyruvate + L-tryptophan => indole-3-pyruvate + L-phenylalanine  (cytoplasm)
   Genes: PAPLA_03757

23. tyrosine transaminase (r_2119), EC 2.6.1.57, 2.6.1.7
   3-(4-hydroxyphenyl)pyruvate + L-alanine <=> L-tyrosine + pyruvate  (cytoplasm)
   Genes: PAPLA_03757

24. tyrosine transaminase (r_1063), EC 2.6.1.39, 2.6.1.57
   3-(4-hydroxyphenyl)pyruvate + L-glutamate <=> 2-oxoglutarate + L-tyrosine  (cytoplasm)
   Genes: PAPLA_03757

25. tryptophan transaminase (r_1056), EC 2.6.1.39, 2.6.1.57
   2-oxoglutarate + L-tryptophan => indole-3-pyruvate + L-glutamate  (cytoplasm)
   Genes: PAPLA_03757

26. alcohol dehydrogenase (ethanol to acetaldehyde) (r_0163), EC 1.1.1.1
   ethanol + NAD => acetaldehyde + H+ + NADH  (cytoplasm)
   Genes: PAPLA_02635

27. alcohol dehydrogenase, (acetaldehyde to ethanol) (r_2115), EC 1.1.1.1
   acetaldehyde + H+ + NADH => ethanol + NAD  (cytoplasm)
   Genes: PAPLA_02635

28. acetaldehyde dehydrogenase (r_2116), EC 1.2.1.3
   acetaldehyde + H2O + NAD => acetate + H+ + NADH  (cytoplasm)
   Genes: PAPLA_00036 or PAPLA_01760 or PAPLA_02435 or PAPLA_03515 or PAPLA_04152 or PAPLA_04722 or PAPLA_05667

29. aspartate transaminase (r_0217), EC 2.6.1.1
   L-glutamate + oxaloacetate => 2-oxoglutarate + L-aspartate  (mitochondrion)
   Genes: PAPLA_05055 or PAPLA_05474 or PAPLA_05606

30. L-erythro-4-hydroxyglutamate:2-oxoglutarate aminotransferase (r_0682), EC 2.6.1.1
   2-oxoglutarate + erythro-4-hydroxy-L-glutamic acid => 4-hydroxy-2-oxoglutarate + L-glutamate  (mitochondrion)
   Genes: PAPLA_05055 or PAPLA_05474 or PAPLA_05606

31. aspartate transaminase (r_0218), EC 2.6.1.1
   2-oxoglutarate + L-aspartate <=> L-glutamate + oxaloacetate  (peroxisome)
   Genes: PAPLA_05474 or PAPLA_05606

32. tyrosine transaminase (r_1065), EC 2.6.1.1
   3-(4-hydroxyphenyl)pyruvate + L-glutamate => 2-oxoglutarate + L-tyrosine  (peroxisome)
   Genes: PAPLA_05474 or PAPLA_05606

33. L-erythro-4-hydroxyglutamate:2-oxoglutarate aminotransferase (r_0683), EC 2.6.1.1
   2-oxoglutarate + erythro-4-hydroxy-L-glutamic acid => 4-hydroxy-2-oxoglutarate + L-glutamate  (peroxisome)
   Genes: PAPLA_05474 or PAPLA_05606